EC 7.2.1.3: ascorbate ferrireductase (transmembrane) (BRENDA) (part 2 of 2)

Berczi, A.; Zimanyi, L. The trans-membrane cytochrome b561 proteins structural information and biological function (2014), Curr. Protein Pept. Sci., 15, 745-760 .
Organisms: Arabidopsis thaliana, Bos taurus, Homo sapiens, Mus musculus, Schistosoma japonicum, Zea mays
Localisation: brush border (of duodenal mucosa) [Mus musculus]; chromaffin granule membrane (CGCytb, the chromaffin granule CYB561 of the mammalian adrenal glands (CGCytb) makes up about 10-15% of the adrenal gland chromaffin granule membrane proteins) [Bos taurus, Mus musculus, Homo sapiens]; lysosome (LCytb) [Bos taurus, Mus musculus, Homo sapiens]; membrane (a transmembrane enzyme, CYB561 proteins have six trans-membrane helices and two b-type hemes, one on each side of the membrane) [Schistosoma japonicum]; membrane (a transmembrane enzyme, in the vacuolar (tonoplast) membrane. CYB561 proteins have six trans-membrane helices and two b-type hemes, one on each side of the membrane, transmembrane orientation, modeling) [Arabidopsis thaliana]; membrane (a transmembrane enzyme, in the vacuolar (tonoplast) membrane. CYB561 proteins have six transmembrane helices and two b-type hemes, one on each side of the membrane, transmembrane orientation, modeling) [Zea mays]; membrane (a transmembrane enzyme, localization of both the N- and C-termini of CGCytb in the cytoplasm. Native CGCytb is a trans-membrane electron transferring protein that has 6 transmembrane domains with two pairs of His residues, arranged on four consecutive transmembrane domains (the CYB561-core), for coordinating two b-type hemes, one on each side of the membrane, transmembrane orientation, modeling) [Bos taurus]; membrane (a transmembrane enzyme, localization of both the N- and C-termini of CGCytb in the cytoplasm. Native CGCytb is a transmembrane electron transferring protein that has 6 transmembrane domains with two pairs of His residues, arranged on four consecutive transmembrane domains (the CYB561-core), for coordinating two b-type hemes, one on each side of the membrane, transmembrane orientation, modeling) [Mus musculus, Homo sapiens]; microsome [Bos taurus]; tonoplast (TCytb) [Arabidopsis thaliana, Zea mays]; vacuolar membrane (TCytb) [Arabidopsis thaliana, Zea mays]
Source tissue: adrenal gland [Bos taurus, Mus musculus, Homo sapiens]; duodenal mucosa (brush-border membrane, DCytb) [Mus musculus]; macrophage [Bos taurus, Mus musculus, Homo sapiens]; the parasitic trematode Schistosoma japonicum contains a CYB561 protein localized to the schistosome tegument [Schistosoma japonicum]
Post-translational modification: acetylation (the N-terminus of isozyme CBCytB is anchored to the membrane by acetylation of the amino-terminal Met residue) [Bos taurus]
Variants: E79A (site-directed mutagenesis, the mutation in bovine rCGCytb causes significant (but no extreme) alteration in at least one of the two (sometimes three) midpoint ascorbate concentrations characterizing the redox transition of hemes-b, and the mutation does not block the reduction of either heme-b center) [Bos taurus]; H108A (site-directed mutagenesis, the mutation results in a practically unchanged level of protein expression and a considerably lower ascorbate reducibility) [Mus musculus]; H117A (site-directed mutagenesis, the mutation leads to reduced reduction of ascorbate by the mutant TCytb) [Arabidopsis thaliana]; H120A (site-directed mutagenesis of DCytb, the mutation results in partial loss of hemes) [Homo sapiens]; H120A (site-directed mutagenesis, the mutation results in nearly undetectable levels of rCGCytb) [Mus musculus]; H156A (site-directed mutagenesis, the mutation leads to reduced reduction of ascorbate by the mutant TCytb) [Arabidopsis thaliana]; H159A (site-directed mutagenesis of DCytb, the mutation results in partial loss of hemes) [Homo sapiens]; H159A (site-directed mutagenesis, the mutation results in a practically unchanged level of protein expression and a considerably lower ascorbate reducibility) [Mus musculus]; H33A (site-directed mutagenesis, mutation in human DCytb does not influence the physicochemical properties of protein as compared to the wild-type) [Homo sapiens]; H50A (site-directed mutagenesis of DCytb, the mutation results in complete loss of hemes) [Homo sapiens]; H50A (site-directed mutagenesis, the mutation leads to reduced reduction of ascorbate by the mutant TCytb) [Arabidopsis thaliana]; H50A/H120A (site-directed mutagenesis of DCytb, the mutant contains one heme-b per double His-mutant rDCytb) [Homo sapiens]; H52A (site-directed mutagenesis, the mutation results in nearly undetectable levels of rCGCytb) [Mus musculus]; H83A (site-directed mutagenesis, no alteration is found from the ascorbate reducibility compared to mouse wild-type rCGCytb) [Mus musculus]; H83A (site-directed mutagenesis, the mutation leads to reduced reduction of ascorbate by the mutant TCytb) [Arabidopsis thaliana]; H83A/H156A (site-directed mutagenesis) [Arabidopsis thaliana]; H83L/H156L (site-directed mutagenesis) [Arabidopsis thaliana]; H86A (site-directed mutagenesis of DCytb, the mutation results in complete loss of hemes) [Homo sapiens]; H86A (site-directed mutagenesis, the mutation results in a practically unchanged level of protein expression and a considerably lower ascorbate reducibility) [Mus musculus]; H86A/H159A (site-directed mutagenesis of DCytb, the mutant contains one heme-b per double His-mutant rDCytb) [Homo sapiens]; H86A/H159A (site-directed mutagenesis, the mutation results in a practically unchanged level of protein expression and a considerably lower ascorbate reducibility) [Mus musculus]; K81A/R150A/F105W/H106E (site-directed mutagenesis, the quadruple mutation completely prevents ascorbate from reducing the protein, inactive mutant) [Arabidopsis thaliana]; K83A (site-directed mutagenesis, the mutant shows reduced ascorbate reducibility compared to wild-type) [Zea mays]; K83D (site-directed mutagenesis, the mutant shows reduced ascorbate reducibility compared to wild-type) [Zea mays]; K83E (site-directed mutagenesis, the mutant shows reduced ascorbate reducibility compared to wild-type) [Zea mays]; replacing any of the 4 highly conserved His residues, coordinating the two b-type hemes, by Ala in mouse rLCytb completely abolishes the transmembrane ferric reductase activity of rLCytb. Midpoint ascorbate concentration for the reduction of low-potential heme-b centers is hardly influenced by the R74X replacements but that for the high-potential heme-b centers show a significant trend [Mus musculus]; N78K (site-directed mutagenesis, the mutation in bovine rCGCytb does not influence the physicochemical properties of protein as compared to the wild-type) [Bos taurus]; R72A (site-directed mutagenesis, the mutant shows reduced activity compared to wild-type) [Mus musculus]
Variants: R72E (site-directed mutagenesis, the mutant shows reduced activity compared to wild-type) [Mus musculus]; R72E (site-directed mutagenesis, the mutation of TCytb does not affect the final reduction level of rTCytb by ascorbate but results in a complete loss of the pH-dependent initial time-lag upon electron acceptance from ascorbate) [Mus musculus]; R72K (site-directed mutagenesis, the mutant shows reduced activity compared to wild-type) [Mus musculus]; R72T (site-directed mutagenesis, the mutant shows reduced activity compared to wild-type) [Mus musculus]; R72Y (site-directed mutagenesis, the mutant shows reduced activity compared to wild-type) [Mus musculus]; S118A (site-directed mutagenesis, mutation in maize TCytb does not influence the physicochemical properties of protein as compared to the wild-type) [Zea mays]; T84A (site-directed mutagenesis, the mutation in bovine rCGCytb causes significant (but no extreme) alteration in at least one of the two (sometimes three) midpoint ascorbate concentrations characterizing the redox transition of hemes-b, and the mutation does not block the reduction of either heme-b center) [Bos taurus]; W122A (site-directed mutagenesis, mutation in maize TCytb does not influence the physicochemical properties of protein as compared to the wild-type) [Zea mays]
Subunits: Cytb561 enzyme structure analysis, structure-function relationship, detailed overview [Arabidopsis thaliana, Bos taurus, Mus musculus, Zea mays, Homo sapiens, Schistosoma japonicum]
pH optimum: the rate of reduction of CYB561 by ascorbate is only slightly pH-dependent, steady-state reduction kinetics [Arabidopsis thaliana, Bos taurus, Mus musculus, Zea mays, Homo sapiens, Schistosoma japonicum]
Cloning: cloning and recombinant expression of untagged four CYB561 isoforms in yeast YPH499 cells, recombinant expression of two C-terminally His10- or Strep-II-tagged CYB561 paralogues in either Escherichia coli or in Pichia pastoris. Functional expression of the enzyme in Saccharomyces cerevisiae strain S288C DELTAfre1DELTAfre2 deficient in ferric reductase activity [Arabidopsis thaliana]; functional expression of the enzyme in Saccharomyces cerevisiae strain S288C DELTAfre1DELTAfre2 deficient in ferric reductase activity [Zea mays]; functional expression of the enzyme in Saccharomyces cerevisiae strain S288C DELTAfre1DELTAfre2 which is deficient in ferric reductase activity [Schistosoma japonicum]; recombinant expression of C-terminally His6-tagged isozyme CGCytb in Spodoptera frugiperda Sf9 cells as well as in Pichia pastoris strain GS115, and recombinant expression of C-terminally His6-tagged isozyme CGCytb in Escherichia coli [Bos taurus]; recombinant expression of C-terminally His6-tagged isozyme DCytb in Spodoptera frugiperda Sf9 cells, untagged, apoform or fully functional isozyme DCytb in Escherichia coli [Homo sapiens]; recombinant expression of C-terminaly His6-tagged enzyme in yeast YPH499 cells, recombinant expression of C-terminally His6-tagged isozyme DCytb in Escherichia coli [Mus musculus]
Purification: native chromaffin granule CYB561 from adrenal gland from the chromaffin granule membrane by Triton X-100 solubilzation and separation of the solubilized nCGCytb by preparative electrophoresis. Recombinant C-terminaly His6-tagged isozyme CGCytb from Spodoptera frugiperda Sf9 cells, Pichia pastoris strain GS115, or Escherichia coli by nickel affinity chromatography to homogeneity [Bos taurus]; recombinant C-terminally His6-tagged isozyme DCytb from Spodoptera frugiperda Sf9 cells, and untagged, apoform or fully functional isozyme DCytb from Escherichia coli, to homogeneity [Homo sapiens]; recombinant C-terminaly His6-tagged enzyme from yeast YPH499 cells by nickel affinity chromatography, recombinant C-terminally His6-tagged isozyme DCytb from Escherichia coli [Mus musculus]; recombinant untagged four CYB561 isoforms from yeast YPH499 cells partially, two recombinant C-terminally His10- or Strep-II-tagged CYB561 paralogues from Escherichia coli and Pichia pastoris by affinity chromatography [Arabidopsis thaliana]
Names used: CGCytb [Bos taurus, Mus musculus, Homo sapiens]; chromaffin granule CYB561 [Bos taurus, Mus musculus, Homo sapiens]; chromomembrin B [Bos taurus]; CYB561 [Arabidopsis thaliana, Bos taurus, Mus musculus, Zea mays, Homo sapiens, Schistosoma japonicum]; cytochrome b-559 [Bos taurus]; cytochrome b561 [Bos taurus]; DCytb [Mus musculus, Homo sapiens]; ferric chelate reductase [Schistosoma japonicum]; LCytb [Bos taurus, Mus musculus, Homo sapiens]; TCytb [Arabidopsis thaliana, Zea mays]; trans-membrane ferric-chelate reductase [Mus musculus]

Ganasen, M.; Togashi, H.; Takeda, H.; Asakura, H.; Tosha, T.; Yamashita, K.; Hirata, K.; Nariai, Y.; Urano, T.; Yuan, X.; Hamza, I.; Mauk, A.G.; Shiro, Y.; Sugimotom, H.; Sawai, H. Structural basis for promotion of duodenal iron absorption by enteric ferric reductase with ascorbate (2018), Commun. Biol., 1, 120 .
Organisms: Homo sapiens
Protein: CYBRD1 (Q53TN4)
Cofactors: heme (each monomer of the homodimeric protein possesses cytoplasmic and apical heme groups)
Inhibitors (-): Zn2+ (1 mM, 43% residual activity. Zn2+ coordinates to two hydroxyl groups of the apical ascorbate and to a histidine residue. Fe3+ competes with Zn2+ for this binding site)
Localisation: membrane
Variants: F184A (35% residual activity); F58L (less than 50% residual activity); H108A (20% residual activity); H108Q (25% residual activity); Y117A (35% residual activity); Y117S (40% residual activity); Y131L (less than 50% residual activity)
Crystal structure: enzyme and its complex with ascorbate and Zn2+. Each monomer of the homodimeric protein possesses cytoplasmic and apical heme groups, as well as cytoplasmic and apical ascorbate-binding sites located adjacent to each heme. Zn2+ coordinates to two hydroxyl groups of the apical ascorbate and to a histidine residue. Fe3+ competes with Zn2+ for this binding site
Cloning: expression in Escherichia coli
Names used: cytochrome b reductase 1

Picco, C.; Scholz-Starke, J.; Festa, M.; Costa, A.; Sparla, F.; Trost, P.; Carpaneto, A. Direct recording of trans-plasma membrane electron currents mediated by a member of the cytochrome b561 family of soybean (2015), Plant Physiol., 169, 986-995 .
Organisms: Glycine max
Function: physiological function (in transgenic CYBDOM complementary RNA-injected Xenopus laevis oocytes, CYBDOM-mediated currents are activated by extracellular electron acceptors in a concentration- and type-specific manner. Current amplitudes are voltage dependent and strongly potentiated in oocytes preinjected with ascorbate)
Localisation: plasma membrane (enzyme localizes to the plasma mebrane in transgenic Arabidopsis thaliana and Xenopus laevis oocyte)
Variants: H292L (mutation abolishes transmembrane currents)
Names used: CYBDOM; cytochrome b561; Gm_CYBDOMF21

Su D., Asard H. Three mammalian cytochromes b561 are ascorbate-dependent ferrireductases (2006), FEBS J., 273, 3722-3374 .
Organisms: Mus musculus
Substrates and products: ascorbate[side 1] + Fe3+-EDTA[side 2] -> monodehydroascorbate[side 1] + Fe2+-EDTA[side 2] (compared with FeCN, Fe3+-EDTA is a relatively poor substrate for the enzyme (20-35fold lower ferrireductase activities)); ascorbate[side 1] + ferricyanide[side 2] -> monodehydroascorbate[side 1] + ferrocyanide[side2]
Cofactors: ascorbate (the enzyme is dependent on the presence of intracellular ascorbate); heme (a di-heme enzyme)
Localisation: plasma membrane (a transmembrane protein)
Source tissue: duodenum (duodenal cytochrome b561); kidney (chromaffin granule cytochrome b561 and lysosomal cytochrome b561)
Variants: D38A (the mutation of lysosomal cytochrome b561 increases the enzyme activity compared to the wild type); E177A (the mutation of lysosomal cytochrome b561 reduces the enzyme activity compared to the wild type); E196A (the mutation of lysosomal cytochrome b561 strongly reduces the enzyme activity compared to the wild type); F44A (the mutation of lysosomal cytochrome b561 reduces the enzyme activity by about 45% compared to the wild type); H105A (the mutation of lysosomal cytochrome b561 increases the enzyme activity compared to the wild type); H112A (the mutation of lysosomal cytochrome b561 reduces the enzyme activity compared to the wild type); H117A (the mutation of lysosomal cytochrome b561 completely abrogates the FeCN reductase activity of the enzyme); H156A (the mutation of lysosomal cytochrome b561 completely abrogates the FeCN reductase activity of the enzyme); H47A (the mutation of lysosomal cytochrome b561 completely abrogates the FeCN reductase activity of the enzyme); H83A (the mutation of lysosomal cytochrome b561 completely abrogates the FeCN reductase activity of the enzyme); M51A (the mutation of lysosomal cytochrome b561 increases the enzyme activity compared to the wild type); N106A (the mutation of lysosomal cytochrome b561 increases the enzyme activity compared to the wild type); P48A (the mutation of lysosomal cytochrome b561 increases the enzyme activity compared to the wild type); Q131A (the mutation of lysosomal cytochrome b561 reduces the enzyme activity to 45% of that of the wild type); R149A (the mutation of lysosomal cytochrome b561 results in a 75% loss in activity compared to the wild type enzyme); R67A (the mutation of lysosomal cytochrome b561 results in an almost complete loss of the FeCN reductase activity of the enzyme); S115A (the ferrireductase activity of lysosomal cytochrome b561 in mutant S115A is reduced to 50% compared to the wild type); S118A (the mutation of lysosomal cytochrome b561 increases the enzyme activity compared to the wild type); W119A (the ferrireductase activity of lysosomal cytochrome b561 in mutant W119A is reduced to 17% compared to the wild type); Y190A (the mutation of lysosomal cytochrome b561 increases the enzyme activity compared to the wild type); Y66A (the mutation of lysosomal cytochrome b561 results in an almost complete loss of the FeCN reductase activity of the enzyme)
Subunits: x * 27000, lysosomal cytochrome b561, SDS-PAGE; x * 27800, chromaffin granule cytochrome b561, SDS-PAGE; x * 31500, duodenal cytochrome b561, SDS-PAGE
Cloning: expressed in a Saccharomyces cerevisiae DELTAfre1DELTAfre2 mutant, which lacks almost all of its plasma membrane ferrireductase activity
Names used: ascorbate-dependent ferrireductase; CGCytb; chromaffin granule cytochrome b561; Cyt b561; cytochrome b561; DCytb; duodenal cytochrome b561; LCytb; lysosomal cytochrome b561